EEF2K
Organism: Homo sapiens
Modification: phosphorylation
Protein name: Eukaryotic elongation factor 2 kinase

Substrates and sites (the sources may list a subunit or partner of the modifying enzyme):
1. EEF2: Thr54 [HPRD, KEA, PhosphoSite, phosphoELM; PMID 20068231, 91085562]; Thr57 [HPRD, KEA, NCI-PID, PhosphoSite, REACH, RLIMS-P, SIGNOR, Sparser, phosphoELM; PMID 17287340, 18212344, 18669648, 18767875, 19651622, 20068231, 20166139, 8386634, 16083285, 17081983, 91085562, 11500364, 12194824, 19152646, 20837011, 21112387, 21203441, 21307130, 22352903, 22669845, 23184662, 24574971, 24955726, 25047940, 25623400, 25686034, 28060762, 29150352, 29337352, 29610153, 30214154, 30218597, 30686592, 31266475, 31271100, 32245093, 32499677, 32859902, 33341653, 33614241, 33673713, 33734395]; Thr59 [HPRD, KEA, PhosphoSite, REACH, RLIMS-P, SIGNOR, Sparser, phosphoELM; PMID 18669648, 18767875, 19413330, 19651622, 20068231, 8386634, 91085562, 22352903, 2261989, 25047940]
2. EEF2K: Ser78 [PhosphoSite, RLIMS-P; PMID 22216903]; Thr348 [HPRD, PhosphoSite, RLIMS-P, phosphoELM; PMID 22115317, 22216903, 22329831, 25670349, 26806303]; Thr353 [PhosphoSite, RLIMS-P; PMID 22216903]; Ser366 [PhosphoSite, RLIMS-P; PMID 22216903]; Ser396 [HPRD, KEA, PhosphoSite, phosphoELM; PMID 12171600, 14709557]; Ser441 [PhosphoSite]; Ser445 [HPRD, PhosphoSite, RLIMS-P, SIGNOR, phosphoELM; PMID 22216903, 22669845]; Ser474 [HPRD, PhosphoSite, phosphoELM]; Ser500 [HPRD, PhosphoSite, RLIMS-P; PMID 27956550]
3. PKM: Thr129 [PhosphoSite, Sparser; PMID 32054489]